ZSCAN26 (Homo sapiens): relations recorded in Comparative Toxicogenomics Database
Pathway Commons computed the links between genes from records about chemicals. Many just mean that two genes share a chemical or a treatment in the cited papers.

ZSCAN26 has its expression controlled by NOG [PMID 27188386].
ZSCAN26 is affected by CGP 52608 [PMID 28238834]; Copper [PMID 24690739]; N(alpha)-methyl-L-tryptophan [PMID 31054353]; Zinc deficiency [PMID 22171008]; acrylamide [PMID 32763439]; aristolochic acid A [PMID 33212167]; atrazine [PMID 22378314]; avobenzone [PMID 31016361]; benzo[a]pyrene [PMID 27901495]; cadmium atom [PMID 24376830]; copper(II) sulfate [PMID 19549813]; cyclosporin A [PMID 20106945]; dicrotophos [PMID 28302478]; disulfiram [PMID 24690739]; dorsomorphin [PMID 27188386]; doxorubicin [PMID 29803840]; ethyl methanesulfonate [PMID 23649840]; formaldehyde [PMID 23649840]; methyl methanesulfonate [PMID 23649840]; methylmercury chloride [PMID 28001369]; nickel atom [PMID 24768652, 25583101]; quercetin [PMID 21632981]; sodium arsenite [PMID 28595984, 34032870, 37682722]; sunitinib [PMID 31533062]; temozolomide [PMID 31758290].
ZSCAN26 is affected by urethane [PMID 28818685]; valproic acid [PMID 23179753, 24935251, 25979313, 26272509, 27188386, 28001369].
ZSCAN26 is in a complex with RORA.